Pathway: dTTP biosynthesis
Organism: Lactobacillus helveticus (strain DPC 4571)

Class: Pyrimidine metabolism

Member: Thymidylate synthase, gene thyA (lhv_0955), UniProt A8YUW0, EC 2.1.1.45
  dUMP + (6R)-5,10-methylene-5,6,7,8-tetrahydrofolate = 7,8-dihydrofolate + dTMP [RHEA:12104]
  Location: Cytoplasm
  Function: Catalyzes the reductive methylation of 2'-deoxyuridine-5'-monophosphate (dUMP) to 2'-deoxythymidine-5'-monophosphate (dTMP) while utilizing 5,10-methylenetetrahydrofolate (mTHF) as the methyl donor and reductant in the reaction, yielding dihydrofolate (DHF) as a by-product. This enzymatic reaction provides an intracellular de novo source of dTMP, an essential precursor for DNA biosynthesis.
  Evidence for the pathway: by sequence model
